Organism: Homo sapiens

Regulation collected from pathway and interaction resources:
- MYC (Myc proto-oncogene protein) activates [this gene product] [HINT, HPRD, Wang; PMID 17632056, 25833693, 19470954]
- PLK1 (Serine/threonine-protein kinase PLK1) acts on [this gene product] [PhosphoSite, REACH, RLIMS-P; PMID 28935709]
- STUB1 (E3 ubiquitin-protein ligase CHIP) inhibits [this gene product] [SIGNOR; PMID 24293411]
- ETS1 (Protein C-ets-1) induces transcription of [this gene product] [PAZAR, TRRUST, DoRothEA confidence A; PMID 24280132]
- FOXP3 (Forkhead box protein P3) regulates transcription of [this gene product] [HTRIdb; PMID 20554955]
- hsa-miR-301;hsa-miR-301a targets the mRNA of [this gene product] [miRTarBase; PMID 31762806]
- Small molecules without a cited paper, each acts on [this gene product]: 60750 [CancerDrugsDB]
- Phosphorylation at Ser904 by PLK1 [PhosphoSite, REACH, RLIMS-P; PMID 28935709]

Intercellular roles and location: intracellular, transmembrane, transmembrane predicted

Target: CIP2A
Identifier: Q8TCG1
Protein name: Protein CIP2A